Organism: Jannaschia sp. (strain CCS1)

Sub-pathway: lipid IV(A) from (3R)-3-hydroxytetradecanoyl-[acyl-carrier-protein] and UDP-N-acetyl-alpha-D-glucosamine
Step 6 of 6: Tetraacyldisaccharide 4'-kinase, gene lpxK (Jann_0399), UniProt Q28VE6, EC 2.7.1.130
  a lipid A disaccharide + ATP = a lipid IVA + ADP + H(+) [RHEA:67840]
  Function: Transfers the gamma-phosphate of ATP to the 4'-position of a tetraacyldisaccharide 1-phosphate intermediate (termed DS-1-P) to form tetraacyldisaccharide 1,4'-bis-phosphate (lipid IVA).
  Evidence for the pathway: by sequence model

Pathway: lipid IV(A) biosynthesis (glycolipid biosynthesis) in Jannaschia sp. (strain CCS1).
